SOS1/2 (son of sevenless homologs)
Signalling relations curated in SPIKE. Organism: Homo sapiens.
Sos functions  as a positive regulator of RAS by promoting guanine nucleotide exchange for Ras

- Family with members: SOS1, SOS2
- Member of: GRB2-SOS1/2 (complex); GEFs (family)